# IgG3 - Ig lambda 2 immunoglobulin complex, constant regions
Organism: Homo sapiens
Complex Portal accession: CPX-6945
Also called: IgG antibody complex
Assembly: Heterotetramer

Membrane-bound or secreted glycoprotein produced by B lymphocytes. In the recognition phase of humoral immunity, the membrane-bound immunoglobulins serve as receptors which, upon binding of a specific antigen, trigger the clonal expansion and differentiation of B lymphocytes into immunoglobulin-secreting plasma cells. Secreted immunoglobulins (also known as antibodies) mediate the effector phase of humoral immunity, which results in the elimination of bound antigens. IgG occurs predominantly in secreted form and is responsible for longlasting humoral immunity.

Properties: Immunoglobulins consist of two heavy (H) and two light (L) chain subunits. All subunits both contain extracellular constant and variable domains; the variable domains are omitted from this entry as they are unique to each B cell. The antigen binding site is formed by three regions of sequence variability (the complementarity determining regions, or CDRs) of one heavy chain pairing with the three CDRs of its associated light chain. The variable domains are assembled by a process called V-(D)-J rearrangement and can then be subjected to somatic hypermutations which, after exposure to antigen and selection, allow affinity maturation for a particular antigen. Thus, each immunoglobulin has two antigen binding sites with remarkable affinity for a specific antigen.

Gene Ontology: plasma membrane (GO:0005886); adaptive immune response (GO:0002250); antigen binding (GO:0003823); immunoglobulin receptor binding (GO:0034987); IgG immunoglobulin complex (GO:0071735); B cell receptor signaling pathway (GO:0050853); extracellular space (GO:0005615)

Components:
- IGHG3 (Immunoglobulin heavy constant gamma 3, UniProt P01860), 2 copies
- UniProt P0CG05, 2 copies

Reactome: R-HSA-182629
Evidence: biological system reconstruction evidence based on inference from background scientific knowledge used in manual assertion (ECO:0005547)
References: PMID 20176268